Relations of Homo sapiens UBE2C in Comparative Toxicogenomics Database, through Pathway Commons
Pathway Commons computed the links between genes from records about chemicals. Many just mean that two genes share a chemical or a treatment in the cited papers.

UBE2C has its expression controlled by CDKN1A [PMID 27129209]; FGF2 [PMID 37664457]; NAT10 [PMID 35877022]; TP53 [PMID 16966095, 27129209].
UBE2C has its state changed by AQP7 [PMID 11972053, 32406909]; AQP9 [PMID 11972053, 19341753, 32406909]; AS3MT [PMID 28537708, 32406909]; CDKN1A [PMID 10548110, 11340163, 22178396, 27129209]; CTSL [PMID 23968587, 32406909]; CYP2A6 [PMID 11376561, 18212800, 27129209]; GSTO1 [PMID 16930657, 32406909]; IFNA1 [PMID 16568373, 27129209]; IFNA13 [PMID 16568373, 27129209]; IFNG [PMID 16568373, 27129209]; PNP [PMID 12928150, 19248796, 32406909]; SLCO1B1 [PMID 16479312, 32406909]; TNFSF10 [PMID 11750847, 27129209]; TP53 [PMID 27129209].
UBE2C is affected by (-)-demecolcine [PMID 23649840]; 17beta-estradiol [PMID 16474171, 20826375, 27623287]; 2,3,7,8-tetrachlorodibenzodioxine [PMID 15034205, 20106945, 21215274, 21496263, 21570461, 21802500 and 5 more]; 2,3-dimethoxynaphthalene-1,4-dione [PMID 17547211]; 2-Hydroxy-6-(8,11,14-pentadecatrienyl)benzoic acid [PMID 27129209]; 2-methylcholine [PMID 21179406]; 4,4'-sulfonyldiphenol [PMID 27685785]; 4-hydroxyphenyl retinamide [PMID 16570282, 16671099, 28973697]; 5-azacytidine [PMID 18720364]; 5-fluorouracil [PMID 16557594, 17039268, 17374387, 27129209]; Arsenic Trioxide [PMID 17547211]; Copper [PMID 20971185]; Delta(9)-tetrahydrocannabinol [PMID 18454173]; Mercury [PMID 17547211]; N(alpha)-methyl-L-tryptophan [PMID 31054353]; N-methyl-4-phenylpyridinium [PMID 24810058]; Nicotine [PMID 16949557, 23825647]; Vincristine [PMID 23649840]; Zinc deficiency [PMID 22171008]; all-trans-retinoic acid [PMID 21934132]; amsacrine [PMID 17374387]; antimony(0) [PMID 17547211]; antimycin A [PMID 33512557]; arsenite(3-) [PMID 32406909]; azathioprine [PMID 22623647].
UBE2C is affected by azoxystrobin [PMID 33512557]; benzo[a]pyrene [PMID 15034205, 20064835, 21802500]; benzo[a]pyrene diol epoxide I [PMID 20382639, 26238291]; beta-naphthoflavone [PMID 32858204]; bicalutamide [PMID 28500234]; bis(2-chloroethyl) sulfide [PMID 25102026]; bisphenol A [PMID 16474171, 19490990, 20826375, 25181051, 29275510, 30903817 and 1 more]; cadmium atom [PMID 21120746]; cadmium dichloride [PMID 26220685]; caffeic acid [PMID 19442820]; calcitriol [PMID 21592394]; chromium atom [PMID 17547211]; cisplatin [PMID 22023808, 27392435, 27594783]; cobalt dichloride [PMID 19320972, 24386269]; copper(II) sulfate [PMID 19549813]; curcumin [PMID 22258452]; cyclosporin A [PMID 20106945, 21632981, 25562108]; cytarabine [PMID 17374387]; decabromodiphenyl ether [PMID 24834073]; deguelin [PMID 33512557]; deoxynivalenol [PMID 31863870]; diallyl trisulfide [PMID 34995734]; dibutyl phthalate [PMID 28973377]; dimethyl sulfoxide [PMID 24834073]; dioxygen [PMID 27103661].
UBE2C is affected by dipotassium bis[mu-tartrato(4-)]diantimonate(2-) trihydrate [PMID 17547211]; disodium selenite [PMID 18175754, 24383545]; doxorubicin [PMID 27129209, 29803840]; enzalutamide [PMID 32184358]; etoposide [PMID 17374387, 27129209]; fenpyroximate [PMID 33512557]; folic acid [PMID 24657277]; gemcitabine [PMID 17039268]; genistein [PMID 16474171, 18847459]; geraniol [PMID 27683099]; hydrogen peroxide [PMID 12414654]; hydroxyurea [PMID 17374387]; irinotecan [PMID 15956246, 20097248]; ivermectin [PMID 32959892]; leflunomide [PMID 24136188, 28988120]; menadione [PMID 12414654]; methotrexate [PMID 17374387, 24136188, 24657277]; nickel dichloride [PMID 17547211]; niclosamide [PMID 28500234]; palbociclib [PMID 22869556]; paracetamol [PMID 22230336]; perfluorooctanoic acid [PMID 36326898]; picoxystrobin [PMID 33512557]; polychlorobiphenyl [PMID 16474171]; potassium dichromate [PMID 17547211].
UBE2C is affected by propanal [PMID 26079696]; pyrimidifen [PMID 33512557]; rotenone [PMID 33512557]; sodium arsenite; sunitinib [PMID 31533062]; tebufenpyrad [PMID 33512557]; tert-butyl hydroperoxide [PMID 12414654]; testosterone [PMID 21592394]; thalidomide [PMID 18720364]; thapsigargin [PMID 19442820]; thifluzamide [PMID 33512557]; troglitazone [PMID 19140230]; tubocurarine [PMID 16949557]; tunicamycin [PMID 22378314]; zoledronic acid [PMID 24714768].
UBE2C is in a complex with E2F4; EP300; G3BP1; NFYA; NFYB; TP53.